MNXR147025: L-Ornithine(L-lysine):2-oxoglutarate omega-aminotransferase

Reaction: (S)-1-pyrroline-5-carboxylate + L-glutamate = 2-oxoglutarate + L-ornithine
Not balanced or not checked.
Compounds:
- (S)-1-pyrroline-5-carboxylate (MNXM1105060; chebi:17388), C5H6NO2, charge -1, SMILES O=C([O-])[C@@H]1CCC=N1
- L-glutamate (MNXM741173; chebi:29985), C5H8NO4, charge -1, SMILES [NH3+][C@@H](CCC(=O)[O-])C(=O)[O-]
- 2-oxoglutarate (MNXM1368744; chebi:16810), C5H4O5, charge -2, SMILES O=C([O-])CCC(=O)C(=O)[O-]
- L-ornithine (MNXM741175; chebi:46911), C5H13N2O2, charge 1, SMILES [NH3+]CCC[C@H]([NH3+])C(=O)[O-]
EC numbers: 2.6.1.13 (ornithine aminotransferase)

The same reaction in each source database:
- SABIO-RK 1048: L-Ornithine + 2-Oxoglutarate = L-Glutamate + 3,4-Dihydro-2H-Pyrrole-2-carboxylate
- ModelSEED rxn05886 (L-Ornithine(L-lysine):2-oxoglutarate omega-aminotransferase): 2-Oxoglutarate + Ornithine = L-Glutamate + 3,4-Dihydro-2H-Pyrrole-2-carboxylate
